CD6 signalling
Organism: Mus musculus
Source: CellChatDB v2

Ligand -> receptor pairs (+ joins subunits):
1. Cd6 -> Alcam (cell-cell contact; PMID 23602662)

Ligand-side genes: Cd6 (T-cell differentiation antigen CD6)
Receptor genes: Alcam (CD166 antigen)